# Pembrolizumab and berahyaluronidase alfa
KEGG drug D13168
Also called: Pembrolizumab and berahyaluronidase alfa-pmph; Keytruda qlex (TN)

Properties
  Component: Pembrolizumab, Berahyaluronidase alfa

Efficacy
  Antineoplastic

Diseases
  Melanoma
  Non-small cell lung cancer (no EGFR or ALK genomic tumor)
  Non-small cell lung cancer (expressing PD-L1)
  Malignant pleural mesothelioma
  Head and neck squamous cell cancer (express PD-L1)
  Urothelial cancer
  Colorectal cancer (MSI-H or dMMR)
  Gastric cancer (express PD-L1, HER2-positive)
  Esophageal cancer (express PD-L1)
  Cervical cancer (express PD-L1)
  Hepatocellular carcinoma
  Biliary tract cancer
  Merkel cell carcinoma
  Renal cell carcinoma
  Endometrial cancer
  Endometrial cancer (MSI-H or dMMR)
  Cutaneous squamous cell carcinoma
  Breast cancer (triple negative, express PD-L1)

Targets
  PDCD1 (PD1, CD279)

Pathways of the targets
  Cell adhesion molecules (hsa04514)
  T cell receptor signaling pathway (hsa04660)
  PD-L1 expression and PD-1 checkpoint pathway in cancer (hsa05235)

Classification
  Anatomical Therapeutic Chemical (ATC) classification > L ANTINEOPLASTIC AND IMMUNOMODULATING AGENTS > L01 ANTINEOPLASTIC AGENTS > L01F MONOCLONAL ANTIBODIES AND ANTIBODY DRUG CONJUGATES > L01FF PD-1/PD-L1 (Programmed cell death protein 1/death ligand 1) inhibitors > L01FF02 Pembrolizumab
  Target-based classification of drugs > Cell surface molecules and ligands > Other cell surface molecules > Immune checkpoints > PDCD1 (PD1, CD279)
  New drug approvals in the USA [br08319.html] > New molecular entities and new therapeutic biological products
  New drug approvals in the USA, Europe and Japan [br08328.html] > Approval dates by FDA, EMA and PMDA

Comment
  ATC code: L01FF02
